Caption: Major biochemical strategies for benzoate degradation and genetic arrangements of the box clusters in proteobacteria. A, schemes of the first biochemical steps of the classical aerobic (black box) and anaerobic (gray box) benzoate degradation pathways and that of the aerobic hybrid box pathway (white box) are shown. The activation and the dearomatization/ring-cleavage steps are indicated by white and striped arrows, respectively. The lower pathway that funnels the dehydroadipyl-CoA semialdehyde into the central metabolism is represented by a dotted arrow. OX, benzoate dioxygenase; DH, benzoate dihydrodiol dehydrogenase; DOX, catechol dioxygenase (ortho (intradiol) or meta (extradiol) cleavage). The Box enzymes responsible for the activation and dearomatization/ring-cleavage reactions are indicated: BclA, benzoate-CoA ligase; BoxA, NADPH-dependent reductase; BoxB, benzoyl-CoA 2,3-epoxidase; BoxC, 2,3-epoxybenzoyl-CoA dihydrolase. B, schemes of the major arrangements of the functional modules within the box clusters from proteobacteria are shown. The activation (C1, bclA gene), dearomatization/ring-cleavage (C2, boxABC genes), and lower pathway (C3) catabolic modules are shown by white, striped, and dotted arrows, respectively. The putative regulatory module (boxR gene) is shown by black arrows. It should be noted that the gene composition and arrangement within the C3 module can differ even among strains of the same genus. Type 1 box clusters are present in many β-proteobacteria, e.g. strains of the Azoarcus/Aromatoleum, Burkholderia, Bordetella, Polaromonas, Rhodoferax, Delftia, Variovorax, Leptothrix, Verminephrobacter, Comamonas, Achromobacter, Ralstonia, Cupriavidus genera. Type 2 box clusters are present in some α-proteobacteria where the C1 module can be associated, e.g. strains of the Silicibacter and Jannaschia genera, or not, e.g. Magnetospirillum sp. AMB-1, to the box cluster. Although types 1 and 2 usually contain the boxA gene within the C2 module, in some strains this gene is missing. Type 3 box clusters are present in other α-proteobacteria where the C3 module contains only one gene and the C2 module lacks the boxA gene, e.g. strains of the Rhodopseudomonas and Bradyrhizobium genera, or in some β-proteobacteria, e.g. Thauera aromatica, where the C3 module is not found between the C1 and C2 modules. In the genome of some δ-proteobacteria, e.g. Sorangium cellulosum, there is a boxR gene divergently oriented to the C2 module (boxBC genes).
Paper: Bacterial Degradation of Benzoate. J. Andrés Valderrama, et al. J Biol Chem. 2012 Mar 23;287(13):10494-10508. PMC3322966, F1
Pathway figure: Major biochemical strategies for benzoate degradation and genetic arrangements of the box clusters in proteobacteria
